Reaction catalysed:
- L-idonate + NAD(+) = 5-dehydro-D-gluconate + NADH + H(+)
Rhea reactions: L-idonate + NAD(+) = 5-dehydro-D-gluconate + NADH + H(+) (RHEA:21172)
Cofactors recorded on its proteins: Zn(2+) (1)
Pathways recorded on its proteins:
- Carbohydrate acid metabolism; L-idonate degradation (1)

Swiss-Prot proteins (1 in 1 organisms):
- Vitis vinifera (Grape): VIT_16s0100g00290 (Q1PSI9)

This is EC 1.1.1.366, L-idonate 5-dehydrogenase (NAD(+)).
Class: Oxidoreductases (EC 1.-.-.-) > Acting on the CH-OH group of donors (EC 1.1.-.-) > With NAD(+) or NADP(+) as acceptor (EC 1.1.1.-)
Comments:
- Involved in the catabolism of ascorbate (vitamin C) to tartrate.
- No activity is observed with NADP(+) (cf. EC 1.1.1.264).
- Formerly EC 1.1.1.n8.
